Relations of Homo sapiens FRMPD2 in Comparative Toxicogenomics Database, through Pathway Commons
This database curates links between chemicals and genes. Its gene-to-gene pairs are inferred by rule, often only because both genes are linked to the same chemical, so the cited papers may not show a direct effect.

FRMPD2 is affected by Arsenic [PMID 25304211]; CGP 52608 [PMID 28238834]; N(alpha)-methyl-L-tryptophan [PMID 31054353]; O-methyleugenol [PMID 32234424]; aflatoxin B1 [PMID 27153756, 30157460]; benzo[a]pyrene [PMID 27901495]; birabresib [PMID 35486664]; calcitriol [PMID 21592394]; paracetamol [PMID 22230336]; permethrin [PMID 37047231]; rotenone [PMID 29955902]; tebuconazole [PMID 30458266]; testosterone [PMID 21592394]; urethane [PMID 28818685].
FRMPD2 is in a complex with RORA.